MNXR202116: tetraether lipid synthase

Reaction: 4 5'-deoxyadenosine (MNXM1103313) + glycerol dibiphytanyl glycerol tetraether glycerophospholipid (MNXM1378315) + 2 A (MNXM35) + 4 L-methionine (MNXM738804) = 2 AH2 (MNXM1105763) + 4 S-adenosyl-L-methionine (MNXM1363767) + 2 archaetidylglycerol (MNXM91373)
Not balanced or not checked.
EC numbers: 1.21.98.5 (tetraether lipid synthase)

The same reaction in each source database:
- Rhea 74535: 2 archaetidylglycerol + 2 AH2 + 4 S-adenosyl-L-methionine = glycerol dibiphytanyl glycerol tetraether glycerophospholipid + 4 5'-deoxyadenosine + 4 L-methionine + 2 A + 4 H(+)
